MNXR146023: 1-phosphatidyl-1D-myo-inositol-3,4-bisphosphate 4-phosphohydrolase

Reaction: 1-Phosphatidyl-1D-myo-inositol 3-phosphate (MNXM726045) + phosphate (MNXM9) = 1-Phosphatidyl-1D-myo-inositol 3,4-bisphosphate (MNXM732421) + H2O (WATER)
Mass and charge balanced.
EC numbers: 3.1.3.66 (phosphatidylinositol-3,4-bisphosphate 4-phosphatase)

The same reaction in each source database:
- ModelSEED rxn07230 (1-phosphatidyl-1D-myo-inositol-3,4-bisphosphate 4-phosphohydrolase; R07299): H2O + 1-Phosphatidyl-1D-myo-inositol 3,4-bisphosphate = Phosphate + 1-Phosphatidyl-1D-myo-inositol 3-phosphate
